Motility and Chemotaxis (pathway)

ModelSEED model template for fungi. Each reaction is followed by the functional roles that bring it into a model.

H2O [inside] + ATP [inside] + Galactose [outside] => ADP [inside] + Phosphate [inside] + H+ [inside] + Galactose [inside] (rxn05162; conditional)
  requires: Galactose/methyl galactoside ABC transport system, D-galactose-binding periplasmic protein MglB (TC 3.A.1.2.3) AND Galactose/methyl galactoside ABC transport system, ATP-binding protein MglA (EC 3.6.3.17) AND Galactose/methyl galactoside ABC transport system, permease protein MglC (TC 3.A.1.2.3)